Ortholog: supervillin
KEGG ortholog K10369
Symbol: SVIL

Diseases:
* Myofibrillar myopathies (H00595)

Functional classification:
* KEGG Orthology (KO) > Brite Hierarchies > Protein families: signaling and cellular processes > Cytoskeleton proteins
* Cytoskeleton proteins > Eukaryotic cytoskeleton proteins > Actin filaments / Microfilaments > Actin-binding proteins > Gelsolin / villin

Genes in model organisms:
* Homo sapiens (human): SVIL
* Mus musculus (house mouse): Svil
* Drosophila melanogaster (fruit fly): Svil
* Caenorhabditis elegans (nematode): viln-1
* Rattus norvegicus (rat): Svil
* Danio rerio (zebrafish): svilc, svilb, svila, svild

References:
* Crowley JL et al. Supervillin reorganizes the actin cytoskeleton and increases invadopodial efficiency. Mol Biol Cell 20:948-62 (2009) doi:10.1091/mbc.E08-08-0867
